Organism: Mus musculus

Ligands in cell-cell communication lists:
- Agt (Angiotensinogen): listed by NicheNet v1; predicted
- Avp (Vasopressin-neurophysin 2-copeptin): listed by NicheNet v1; predicted
- Cck (Cholecystokinin): listed by NicheNet v1; predicted
- Edn1 (Endothelin-1): listed by NicheNet v1; predicted
- Edn2 (Endothelin-2): listed by NicheNet v1; predicted
- Edn3 (Endothelin-3): listed by NicheNet v1; predicted
- F2 (Prothrombin): listed by NicheNet v1; predicted
- Gast (Gastrin): listed by NicheNet v1; predicted
- Gcg (Pro-glucagon): listed by NicheNet v1; predicted
- Ghrl (Appetite-regulating hormone): listed by NicheNet v1; predicted
- Gnrh1 (Progonadoliberin-1): listed by NicheNet v1; predicted
- Grp (Gastrin-releasing peptide): listed by NicheNet v1; predicted
- Hcrt (Hypocretin neuropeptide precursor): listed by NicheNet v1; predicted
- Nmb (Neuromedin-B): listed by NicheNet v1; predicted
- Npff (Pro-FMRFamide-related neuropeptide FF): listed by NicheNet v1; predicted
- Nts (Neurotensin/neuromedin N): listed by NicheNet v1; predicted
- Oxt (Oxytocin-neurophysin 1): listed by NicheNet v1; predicted
- Pmch (Pro-MCH): listed by NicheNet v1; predicted
- Prok1 (Prokineticin-1): listed by NicheNet v1; predicted
- Qrfp (Orexigenic neuropeptide QRFP): listed by NicheNet v1; predicted
- Saa1 (Serum amyloid A-1 protein): listed by NicheNet v1; predicted
- Trh (Pro-thyrotropin-releasing hormone): listed by NicheNet v1; predicted
- Uts2 (Urotensin-2): listed by NicheNet v1; predicted
- Uts2b (Urotensin-2B): listed by NicheNet v1; predicted
- Xcl1 (Lymphotactin): listed by NicheNet v1; predicted

Receptor: Gpr68
Protein name: G protein-coupled receptor 68